cis-9,10-epoxystearate,NADPH:oxygen oxidoreductase (18-hydroxylating)
KEGG reaction R09453

[Equation]
9,10-Epoxystearate + NADPH + Oxygen + H+ <=> 9,10-Epoxy-18-hydroxystearate + NADP+ + H2O

[Compounds]
- H2O (C00001, H2O)
- NADPH (C00005, C21H30N7O17P3)
- NADP+ (C00006, C21H29N7O17P3)
- Oxygen (C00007, O2)
- H+ (C00080, H)
- 9,10-Epoxystearate (C19418, C18H34O3)
- 9,10-Epoxy-18-hydroxystearate (C19620, C18H34O4)

[Substrate-product pairs]
- NADPH / NADP+ (RC00001)
- 9,10-Epoxystearate / 9,10-Epoxy-18-hydroxystearate (RC00797)

[Pathways]
- Cutin, suberine and wax biosynthesis (map00073)

[Enzymes]
- (EC 1.14.-.-)

[Orthologs]
- fatty acid omega-hydroxylase (CYP94A1, K13407)
- fatty acid omega-hydroxylase (CYP94A5, K20769)

[Comment]
- fatty acid omega-hydroxylase
